GntR family transcriptional regulator, sialic acid-inducible nan operon repressor
KEGG ortholog K22104
Symbol: nanR

Functional classification:
* KEGG Orthology (KO) > Brite Hierarchies > Protein families: genetic information processing > Transcription factors
* Transcription factors > Prokaryotic type > Helix-turn-helix > GntR family

Genes in model organisms:
* Escherichia coli K-12 MG1655: nanR

Cross-references:
* COG: COG2186

References:
* Kalivoda KA et al. Regulation of sialic acid catabolism by the DNA binding protein NanR in Escherichia coli. J Bacteriol 185:4806-15 (2003) PMID:12897000
* Kalivoda KA et al. Control of the Escherichia coli sialoregulon by transcriptional repressor NanR. J Bacteriol 195:4689-701 (2013) PMID:23935044
